Relations of Homo sapiens SDS in HumanCyc, through Pathway Commons
Pathway Commons derived these pairs by rule from the database's reactions. Any PMIDs belong to those reactions, and may not test the pair.

SDS catalyses a step that follows the step catalysed by CBS [PMID 18342636, 19531479]; PSPH [PMID 2674117, 9188776, 9573387, 12213811, 18342636]; PTDSS2 [PMID 2674117, 18342636, 19014349]; SHMT1 [PMID 2674117, 8505317, 8611185, 9038835, 18342636]; SHMT2 [PMID 8999870, 18342636]; SLC1A4 [PMID 2674117, 12361482, 14530974, 18342636]; SLC38A5 [PMID 2674117, 12845534, 18342636]; SLC6A18 [PMID 18342636, 19478081]; VPS29 [PMID 16737443, 18342636].
SDS catalyses a step that precedes the step catalysed by AGXT [PMID 6783036, 18342636]; AGXT2 [PMID 18342636]; CPS1 [PMID 6249820, 7248316, 18342636]; GLUL [PMID 8551033, 9359847, 12361482, 18342636]; GMPR [PMID 18342636]; GMPR2 [PMID 18342636]; GNPDA1 [PMID 18342636]; GNPDA2 [PMID 18342636]; GOT1 [PMID 18342636, 27827456]; GPT [PMID 1931970, 18342636]; GPT2 [PMID 11863375, 18342636]; LDHA [PMID 10108, 21765, 11276087, 12361482, 18342636]; LDHAL6A [PMID 10108, 21765, 12361482, 18342636]; LDHAL6B [PMID 10108, 21765, 12361482, 18342636]; LDHB [PMID 10108, 21765, 11276087, 12361482, 18342636]; LDHC [PMID 11276087, 18342636]; TYW1 [PMID 18342636]; VDAC1 [PMID 18342636, 23233904]; VDAC2 [PMID 18342636]; VDAC3 [PMID 18342636].
SDS controls consumption of L-serine zwitterion [PMID 18342636].
SDS controls production of pyruvate [PMID 18342636].